Organism: Escherichia coli K-12 MG1655
Location: Cytoplasmic
General function: Involved in nucleotide binding
Specific function: Specific function unknown

Gene Ontology
Function: adenyl nucleotide binding; adenyl ribonucleotide binding; ATP binding; ATPase activity; binding; catalytic activity; hydrolase activity; hydrolase activity, acting on acid anhydrides; hydrolase activity, acting on acid anhydrides, in phosphorus-containing anhydrides; nucleoside binding; nucleoside-triphosphatase activity; nucleotide binding; purine nucleoside binding; pyrophosphatase activity

References
PMID 9278503, PMID 16738553, PMID 8905232

Protein: Uncharacterized ABC transporter ATP-binding protein ybhF (ybhF, b0794, UniProt P0A9U1)